SOS1-IT1 (Homo sapiens): relations recorded in Comparative Toxicogenomics Database
Pathway Commons computed the links between genes from records about chemicals. Many just mean that two genes share a chemical or a treatment in the cited papers.

SOS1-IT1 changes the state of AKT1 [PMID 35279586]; CASP3 [PMID 35279586]; MTOR [PMID 35279586].
SOS1-IT1 controls expression of BAX [PMID 35279586]; BCL2 [PMID 35279586]; IL1B [PMID 35279586]; IL6 [PMID 35279586]; PTEN [PMID 35279586]; TNF [PMID 35279586].
SOS1-IT1 is affected by N-methyl-4-phenylpyridinium [PMID 35279586].